MNXR168542: reaction in the MetaNetX namespace

Reaction: sn-glycero-3-phospho-(1'-sn-glycerol) (MNXM114381) + (9Z)-octadecenoate (MNXM1364393) + H(+) (MNXM1) = 1-(9Z-octadecenoyl)-sn-glycero-3-phospho-(1'-sn-glycerol) (MNXM739930) + H2O (WATER)
Mass and charge balanced.
Compounds:
- sn-glycero-3-phospho-(1'-sn-glycerol) (MNXM114381; chebi:64717), C6H14O8P, charge -1, SMILES O=P([O-])(OC[C@H](O)CO)OC[C@@H](O)CO
- (9Z)-octadecenoate (MNXM1364393; chebi:30823), C18H33O2, charge -1, SMILES CCCCCCCC/C=C\CCCCCCCC(=O)[O-]
- H(+) (MNXM1; mnx:PROTON), H, charge 1, SMILES [H+]
- 1-(9Z-octadecenoyl)-sn-glycero-3-phospho-(1'-sn-glycerol) (MNXM739930; chebi:72828), C24H46O9P, charge -1, SMILES CCCCCCCC/C=C\CCCCCCCC(=O)OC[C@@H](O)COP(=O)([O-])OC[C@@H](O)CO
- H2O (WATER; mnx:WATER), H2O, charge 0, SMILES [H]O[H]

The same reaction in each source database:
- Rhea 44584: 1-(9Z-octadecenoyl)-sn-glycero-3-phospho-(1'-sn-glycerol) + H2O = sn-glycero-3-phospho-(1'-sn-glycerol) + (9Z)-octadecenoate + H(+)
